Molecular mechanisms of cancer cell‐CAF (cancer‐associated fibroblast) cross‐talk via multimodal activation pathways
Cancer‐Associated Fibroblasts Functions as Multifunctional Architects of the Tumor Stroma and Represent Emerging Therapeutic Vulnerabilities. Rujiao Liu, et al. Adv Sci (Weinh). 2026 Apr;13(24). PMC13116322, F2

Molecular mechanisms of cancer cell‐CAF (cancer‐associated fibroblast) cross‐talk via multimodal activation pathways. Tumor‐secreted transforming growth factor beta 1 (TGF‐β1) activates CAFs to overexpress and secrete insulin‐like growth factor binding protein 7 (IGFBP7) via SMAD2/3 signaling, which in turn enhances tumor cell epithelial‐mesenchymal transition (EMT), stemness, and metastatic potential. The SMAD2/3/4 complex transcriptionally activates the lncRNA HOTAIR, accelerating metastatic progression. Concurrently, TET1‐mediated demethylation of the SMAD4 promoter enhances SMAD4 expression, establishing a GATA6‐dependent feedforward loop that sustains TGF‐β upregulation. In the Notch signaling cascade, cartilage oligomeric matrix protein (COMP) activates Notch3 to induce JAGGED1 and EMT, while stanniocalcin 1 (STC1) triggers Notch1, leading to Notch intracellular domain (NICD) nuclear translocation and binding with CSL to maintain cancer cell stemness. Extracellular vesicles (EVs) facilitate intercellular communication: exosomal miR‐20a‐5p downregulates LIM domain and actin‐binding 1 (LIMA1), resulting in aberrant Wnt/β‐catenin activation and metastasis; exosomal miR‐10a‐5p targets TBX5 to relieve inhibition on smoothened (SMO), activating GLI family zinc finger 1 (GLI1) mediated Hedgehog signaling to enhance tumorigenicity and angiogenesis. Additionally, keratin 7 (KRT7) promotes fibroblast growth factor 2 (FGF2) expression, which acts to suppress CAF proliferation and reduce extracellular matrix (ECM) deposition

Candidate Homo sapiens genes, from OCR of the figure and alias matching: IGFBP7, SMAD2, COMP, STC1, NOTCH3, NOTCH1, FGF2, LIMA1, TET1, SMAD3, SMAD4, HOTAIR, KRT7, TBX5, CTNNB1, SMO, GLI1
